Relations of Homo sapiens GCOM1 in Comparative Toxicogenomics Database, through Pathway Commons
Gene-to-gene relations here were derived automatically, often by joining two papers through a shared chemical. They need not mean that one gene acts on the other.

GCOM1 has its expression controlled by ESR2 [PMID 20404318]; INS [PMID 28628672]; NOG [PMID 27188386]; PPARA [PMID 19710929].
GCOM1 is affected by 17beta-estradiol [PMID 20404318]; 2,3,7,8-tetrachlorodibenzodioxine [PMID 20106945, 21632981]; 3-isobutyl-1-methyl-7H-xanthine [PMID 28628672]; Arsenic Trioxide [PMID 26705709]; S-(1,2-dichlorovinyl)-L-cysteine [PMID 35811015]; aflatoxin B1 [PMID 27153756]; aldehyde [PMID 25014914]; benzo[a]pyrene [PMID 27901495]; bisphenol A [PMID 28628672, 37244401]; bisphenol F [PMID 28628672]; butanal [PMID 26079696]; cadmium atom [PMID 35301059]; cyclosporin A [PMID 27989131]; dexamethasone [PMID 28628672]; dorsomorphin [PMID 27188386]; entinostat [PMID 27188386]; hydralazine [PMID 17183730]; indometacin [PMID 28628672]; lipopolysaccharide [PMID 35811015]; paracetamol [PMID 21420995]; pentanal [PMID 26079696]; pirinixic acid [PMID 19710929]; propanal [PMID 26079696]; quercetin [PMID 21632981]; rifampicin [PMID 24552687].
GCOM1 is affected by silicon dioxide [PMID 25895662]; valproic acid [PMID 17183730, 24383497, 24935251, 25979313, 27188386, 29154799].